MNXR192092: CDP-choline:N-acylsphingosine cholinephosphotransferase

Reaction: CDP-choline (MNXM1103046) + N-Acylsphingosine (MNXM1105908) = CMP (MNXM1103302) + Sphingomyelin (MNXM1107929)
Not balanced or not checked.
Compounds:
- CDP-choline (MNXM1103046; chebi:58779), C14H25N4O11P2, charge -1, SMILES C[N+](C)(C)CCOP(=O)([O-])OP(=O)([O-])OC[C@H]1O[C@@H](N2C=CC(N)=NC2=O)[C@H](O)[C@@H]1O
- N-Acylsphingosine (MNXM1105908; keggC:C00195), C19H36NO3*, charge 0, SMILES [*]C(=O)N[C@@H](CO)[C@H](O)/C=C/CCCCCCCCCCCCC
- CMP (MNXM1103302; chebi:60377), C9H12N3O8P, charge -2, SMILES NC1=NC(=O)N([C@@H]2O[C@H](COP(=O)([O-])[O-])[C@@H](O)[C@H]2O)C=C1
- Sphingomyelin (MNXM1107929; keggC:C00550), C24H49N2O6P*, charge 1, SMILES [*]C(=O)N[C@@H](COP(=O)(O)OCC[N+](C)(C)C)[C@H](O)/C=C/CCCCCCCCCCCCC
EC numbers: 2.7.8.3 (ceramide cholinephosphotransferase)

The same reaction in each source database:
- KEGG R01891 (CDP-choline:N-acylsphingosine cholinephosphotransferase): CDP-choline + N-Acylsphingosine <=> CMP + Sphingomyelin
